RHEA:28767: nitronate monooxygenase

Enzyme classification: EC 1.13.12.16, nitronate monooxygenase
Equation: ethylnitronate + O2 = chemical entity + acetaldehyde + nitrite + H(+)
Left side:
- ethylnitronate [aci-nitroethane]: CHEBI:77894; formula C2H5NO2, charge 0; SMILES C/C=[N+](\[O-])O
- O2 [dioxygen]: CHEBI:15379; formula O2, charge 0; SMILES O=O
Right side:
- chemical entity: CHEBI:24431; formula , charge 0
- acetaldehyde: CHEBI:15343; formula C2H4O, charge 0; SMILES CC=O
- nitrite: CHEBI:16301; formula NO2, charge -1; SMILES O=N[O-]
- H(+) [hydron]: CHEBI:15378; formula H, charge 1; SMILES [H+]
Status: preliminary, not balanced.
Gene Ontology function: GO:0018580 nitronate monooxygenase activity
Cross-references: MetaCyc 2-NITROPROPANE-DIOXYGENASE-RXN
Comment: Some products of the reaction have still not been identified. The IUBMB reaction is: ethylnitronate + O2 = acetaldehyde + nitrite + other products

Enzymes curated in Swiss-Prot (3 proteins, 3 organisms):
- Neurospora crassa (strain ATCC 24698 / 74-OR23-1A / CBS 708.71 / DSM 1257 / FGSC 987): ncd-2, Nitronate monooxygenase (Q01284; experimental; PMID:9501443)
- Saccharomyces cerevisiae (strain ATCC 204508 / S288c) (Baker's yeast): YJR149W, Putative nitronate monooxygenase (P47177)
- Williopsis mrakii (Yeast) (Cyberlindnera mrakii): Nitronate monooxygenase (Q12723)

Literature: PMID:15582992, PMID:19577534, PMID:19683782, PMID:16682407
